Organism: Rhodopseudomonas palustris (strain BisB5)

Sub-pathway: CMP-3-deoxy-D-manno-octulosonate from 3-deoxy-D-manno-octulosonate and CTP
Step 1 of 1: 3-deoxy-manno-octulosonate cytidylyltransferase, gene kdsB (RPD_3537), UniProt Q133H9, EC 2.7.7.38
  3-deoxy-alpha-D-manno-oct-2-ulosonate + CTP = CMP-3-deoxy-beta-D-manno-octulosonate + diphosphate [RHEA:23448]
  Location: Cytoplasm
  Function: Activates KDO (a required 8-carbon sugar) for incorporation into bacterial lipopolysaccharide in Gram-negative bacteria.
  Evidence for the pathway: by sequence model

Pathway: CMP-3-deoxy-D-manno-octulosonate biosynthesis (nucleotide-sugar biosynthesis) in Rhodopseudomonas palustris (strain BisB5).
